Enzyme: CHEK1 (checkpoint kinase 1)
Species: Homo sapiens
Database: iPTMnet

Substrates (phosphorylation sites) (33):
- RB1 (RB transcriptional corepressor 1): S612 (SIGNOR); S612 (UniProt); PMID 17380128
- PABIR1 (PP2A Aalpha (PPP2R1A) and B55A (PPP2R2A) interacting phosphatase regulator 1): S37 (SIGNOR); S37 (UniProt); PMID 33108758, 19690332
- CDC25A (cell division cycle 25A): S124 (HPRD); S178 (HPRD); S279 (HPRD); S293 (HPRD); S239 (HPRD); S253 (HPRD); S76 (RLIMS-P); S124 (SIGNOR); S178 (SIGNOR); S279 (SIGNOR); S293 (SIGNOR); S76 (SIGNOR); T507 (SIGNOR); S124 (UniProt); S178 (UniProt); S279 (UniProt); S293 (UniProt); S76 (UniProt); T507 (UniProt); PMID 12399544, 12676583, 21252624, 20068082, 11298456, 12759351, 14559997
- H3-3A (H3.3 histone A): T12 (SIGNOR); PMID 18243098
- RELA (RELA proto-oncogene, NF-kB subunit): T505 (UniProt); PMID 15775976
- H3C1 (H3 clustered histone 1): T12 (neXtProt); T12 (UniProt); PMID 18243098, 12560483
- BLM (BLM RecQ like helicase): S646 (SIGNOR); PMID 20719863
- FANCD2 (FA complementation group D2): S331 (neXtProt); S331 (SIGNOR); PMID 19861535
- SYK (spleen associated tyrosine kinase): S295 (SIGNOR); PMID 22585575
- FANCE (FA complementation group E): S374 (neXtProt); T346 (neXtProt); S374 (SIGNOR); T346 (SIGNOR); S374 (UniProt); T346 (UniProt); PMID 17296736
- CLSPN (claspin): T916 (HPRD); T916 (neXtProt); T916 (SIGNOR); T916 (UniProt); PMID 16963448
- LATS2 (large tumor suppressor kinase 2): S172 (neXtProt); S380 (neXtProt); S408 (neXtProt); S446 (neXtProt); S835 (neXtProt); PMID 21118956, 23886938
- MDM4 (MDM4 regulator of p53): S342 (HPRD); S367 (HPRD); S367 (neXtProt); S342 (SIGNOR); S367 (SIGNOR); S367 (UniProt); PMID 16163388, 17110929, 16511572, 18356162
- AURKB (aurora kinase B): S331 (SIGNOR); PMID 17276342
- TP73 (tumor protein p73): S47 (SIGNOR); PMID 14585975
- TRIM28 (tripartite motif containing 28): S473 (RLIMS-P); PMID 22496453
- RASSF1 (Ras association domain family member 1): S188 (SIGNOR); PMID 24197116
- CHEK1 (checkpoint kinase 1): S296 (SIGNOR); PMID 23068608
- BRCA2 (BRCA2 DNA repair associated): T3387 (UniProt); PMID 18317453
- NFKB1 (nuclear factor kappa B subunit 1): S328 (SIGNOR); PMID 22152481
- TLK1 (tousled like kinase 1): S743 (HPRD); S743 (neXtProt); S743 (SIGNOR); PMID 12660173, 12955071, 18669648, 20068231, 20581459
- TP53 (tumor protein p53): S15 (HPRD); S20 (HPRD); S37 (HPRD); S20 (RLIMS-P); S15 (SIGNOR); S20 (SIGNOR); S366 (SIGNOR); S378 (SIGNOR); S37 (SIGNOR); T18 (SIGNOR); T387 (SIGNOR); PMID 10673501, 11551930, 11709713, 9765199, 15467443, 15659650
- SETMAR (SET and mariner transposase domain methyltransferase): S508 (SIGNOR); S508 (UniProt); PMID 25024738, 19690332
- CDC25B (cell division cycle 25B): S230 (SIGNOR); PMID 17003105
- SPRTN (SprT-like N-terminal domain): S373 (UniProt); S374 (UniProt); S383 (UniProt); PMID 31316063
- CDKN1A (cyclin dependent kinase inhibitor 1A): S146 (RLIMS-P); T145 (RLIMS-P); PMID 25486478
- SNCB (synuclein beta): Y127 (SIGNOR); PMID 21699177
- TLK2 (tousled like kinase 2): S750 (neXtProt); S750 (UniProt); PMID 12955071
- RAD51 (RAD51 recombinase): T309 (HPRD); T309 (SIGNOR); T309 (UniProt); PMID 15665856
- CDC25C (cell division cycle 25C): S216 (HPRD); S216 (neXtProt); S216 (RLIMS-P); S216 (SIGNOR); S216 (UniProt); PMID 10557092, 11333986, 11551930, 20068231, 9278512, 9543386, 9278511, 10391675, 20068082
- NEK11 (NIMA related kinase 11): S273 (neXtProt); S273 (SIGNOR); S273 (UniProt); PMID 19734889
- E2F3 (E2F transcription factor 3): S124 (SIGNOR); PMID 19917728
- ERRFI1 (ERBB receptor feedback inhibitor 1): S251 (neXtProt); PMID 22505024
